D130043K22Rik mouse PMID:35419947
Organism: Mus musculus
Type: Gene Ontology causal activity model
Gene products: D130043K22Rik

Activities:
1. activity of D130043K22Rik [mutant phenotype: PMID 35419947]
   occurs in: medial geniculate nucleus [PMID 35419947]
   is causally upstream of or within thalamus development [mutant phenotype: PMID 35419947]
2. activity of D130043K22Rik [mutant phenotype: PMID 35419947]
   occurs in: medial geniculate nucleus [PMID 35419947]
   is causally upstream of or within central nervous system neuron development [mutant phenotype: PMID 35419947]
3. activity of D130043K22Rik [mutant phenotype: PMID 35419947]
   is causally upstream of or within sensory perception of sound [mutant phenotype: PMID 35419947]
4. activity of D130043K22Rik [mutant phenotype: PMID 35419947]
   is causally upstream of or within response to auditory stimulus [mutant phenotype: PMID 35419947]
5. activity of D130043K22Rik [mutant phenotype: PMID 35419947]
   is causally upstream of or within vocal learning [mutant phenotype: PMID 35419947]